UBC11 (SGD:S000005866)
Organism: Saccharomyces cerevisiae S288C
Type: Gene Ontology causal activity model

Annotated activities:
- UBC11 acts in protein monoubiquitination [author statement supported by traceable reference: PMID 8982460]
- UBC11 acts in protein polyubiquitination [author statement supported by traceable reference: PMID 8982460]
- UBC11 has protein binding; input IPA1 [physical interaction: PMID 29519818]
- UBC11 has ubiquitin-protein transferase activity [sequence similarity: PMID 9675819]
Other statements:
- UBC11 (located in cytoplasm) [curator inference: PMID 8982460]